very long chain fatty acid biosynthesis II

Organisms with evidence: Arabidopsis thaliana col, Brassica napus, Homo sapiens, Limnanthes alba, Saccharomyces cerevisiae
Source: MetaCyc

Steps:
1. malonyl-CoA + stearoyl-CoA + H+ => 3-oxoicosanoyl-CoA + CO2 + coenzyme A (EC 2.3.1.199; RXN-13294)
   enzyme: 3-oxo-arachidoyl-CoA synthase [Saccharomyces cerevisiae], encoded by ELO3 (YLR372W), ELO2 (YCR034W); located in endoplasmic reticulum membrane
   enzyme: 3-oxo-arachidoyl-CoA synthase [Arabidopsis thaliana], encoded by FAE1 (At4g34520), KCS1 (At1g01120)
   enzyme: 3-oxoicosanoyl-CoA synthase [Homo sapiens], encoded by ELOVL7 (A1L3X0), ELOVL3 (Q9HB03); located in endoplasmic reticulum membrane, endoplasmic reticulum
2. 3-oxoicosanoyl-CoA + NADPH + H+ => (3R)-3-hydroxy-arachidoyl-CoA + NADP+ (EC 1.1.1.330; RXN-13298)
   enzyme: 3-oxoicosanoyl-CoA reductase [Homo sapiens], encoded by HSD17B12 (Q53GQ0); located in endoplasmic reticulum membrane, endoplasmic reticulum
   enzyme: 3-oxo-arachidoyl-CoA reductase [Arabidopsis thaliana], encoded by KCR1 (At1g67730)
   enzyme: 3-oxo-arachidoyl-CoA reductase [Saccharomyces cerevisiae], encoded by IFA38 (YBR159W)
3. (3R)-3-hydroxy-arachidoyl-CoA => trans-arachido-2-enoyl-CoA + H2O (EC 4.2.1.134; RXN-13302)
   enzyme: 3-hydroxy-arachidoyl-CoA dehydratase [Arabidopsis thaliana], encoded by PAS2 (At5g10480); located in endoplasmic reticulum membrane
   enzyme: 3-hydroxy-arachidoyl-CoA dehydratase [Saccharomyces cerevisiae], encoded by PHS1 (YJL097W); located in endoplasmic reticulum membrane
4. trans-arachido-2-enoyl-CoA + NADPH + H+ => arachidoyl-CoA + NADP+ (EC 1.3.1.93; RXN-13306)
   enzyme: trans-arachidon-2-enoyl-CoA reductase [Arabidopsis thaliana], encoded by CER10 (At3g55360); located in endoplasmic reticulum membrane
   enzyme: trans-arachido-2-enoyl-CoA reductase [Homo sapiens], encoded by TECR (Q9NZ01); located in endoplasmic reticulum membrane, endoplasmic reticulum, cytoplasm
   enzyme: trans-arachidon-2-enoyl-CoA reductase [Saccharomyces cerevisiae], encoded by TSC13 (YDL015C); located in endoplasmic reticulum membrane
5. malonyl-CoA + arachidoyl-CoA + H+ => 3-oxobehenoyl-CoA + CO2 + coenzyme A (EC 2.3.1.199; RXN-13295)
   enzyme: 3-oxo-behenoyl-CoA synthase [Saccharomyces cerevisiae], encoded by ELO3 (YLR372W), ELO2 (YCR034W); located in endoplasmic reticulum membrane
   enzyme: 3-oxodocosanoyl-CoA synthase [Homo sapiens], encoded by ELOVL3 (Q9HB03); located in endoplasmic reticulum membrane, endoplasmic reticulum
   enzyme: 3-oxo-behenyl-CoA synthase [Arabidopsis thaliana], encoded by KCS1 (At1g01120)
   enzyme: 3-oxodocosanoyl-CoA synthase [Homo sapiens], encoded by ELOVL1 (Q502X7); located in endoplasmic reticulum, membrane
6. 3-oxobehenoyl-CoA + NADPH + H+ => (3R)-3-hydroxybehenoyl-CoA + NADP+ (EC 1.1.1.330; RXN-13299)
   enzyme: 3-oxobehenoyl-CoA reductase [Homo sapiens], encoded by HSD17B12 (Q53GQ0); located in endoplasmic reticulum membrane, endoplasmic reticulum
   enzyme: 3-oxo-behenoyl-CoA reductase [Arabidopsis thaliana], encoded by KCR1 (At1g67730)
   enzyme: 3-oxo-behenoyl-CoA reductase [Saccharomyces cerevisiae], encoded by IFA38 (YBR159W)
7. (3R)-3-hydroxybehenoyl-CoA => trans-docos-2-enoyl-CoA + H2O (EC 4.2.1.134; RXN-13303)
   enzyme: 3-hydroxy-behenoyl-CoA dehydratase [Arabidopsis thaliana], encoded by PAS2 (At5g10480); located in endoplasmic reticulum membrane
   enzyme: 3-hydroxy-behenoyl-CoA dehydratase [Saccharomyces cerevisiae], encoded by PHS1 (YJL097W); located in endoplasmic reticulum membrane
8. trans-docos-2-enoyl-CoA + NADPH + H+ => docosanoyl-CoA + NADP+ (EC 1.3.1.93; RXN-13307)
   enzyme: trans-docosan-2-enoyl-CoA reductase [Saccharomyces cerevisiae], encoded by TSC13 (YDL015C); located in endoplasmic reticulum membrane
   enzyme: trans-docosan-2-enoyl-CoA reductase [Arabidopsis thaliana], encoded by CER10 (At3g55360); located in endoplasmic reticulum membrane
   enzyme: trans-docos-2-enoyl-CoA reductase [Homo sapiens], encoded by TECR (Q9NZ01); located in endoplasmic reticulum membrane, endoplasmic reticulum, cytoplasm
9. malonyl-CoA + docosanoyl-CoA + H+ => 3-oxolignoceroyl-CoA + CO2 + coenzyme A (EC 2.3.1.199; RXN-13297)
   enzyme: 3-oxotetracosanoyl-CoA synthase [Homo sapiens], encoded by ELOVL1 (Q502X7); located in endoplasmic reticulum, membrane
   enzyme: 3-oxo-lignoceronyl-CoA synthase [Saccharomyces cerevisiae], encoded by ELO3 (YLR372W); located in endoplasmic reticulum membrane
10. 3-oxolignoceroyl-CoA + NADPH + H+ => (3R)-3-hydroxylignoceroyl-CoA + NADP+ (EC 1.1.1.330; RXN-13300)
   enzyme: 3-oxo-lignoceroyl-CoA reductase [Arabidopsis thaliana], encoded by KCR1 (At1g67730)
   enzyme: 3-oxo-lignoceroyl-CoA reductase [Saccharomyces cerevisiae], encoded by IFA38 (YBR159W)
   enzyme: 3-oxolignoceroyl-CoA reductase [Homo sapiens], encoded by HSD17B12 (Q53GQ0); located in endoplasmic reticulum membrane, endoplasmic reticulum
11. (3R)-3-hydroxylignoceroyl-CoA => trans-lignocer-2-enoyl-CoA + H2O (EC 4.2.1.134; RXN-13304)
   enzyme: 3-hydroxy-lignoceroyl-CoA dehydratase [Arabidopsis thaliana], encoded by PAS2 (At5g10480); located in endoplasmic reticulum membrane
   enzyme: 3-hydroxy-lignoceroyl-CoA dehydratase [Saccharomyces cerevisiae], encoded by PHS1 (YJL097W); located in endoplasmic reticulum membrane
12. trans-lignocer-2-enoyl-CoA + NADPH + H+ => lignoceroyl-CoA + NADP+ (EC 1.3.1.93; RXN-13308)
   enzyme: trans-lignocero-2-enoyl-CoA reductase [Arabidopsis thaliana], encoded by CER10 (At3g55360); located in endoplasmic reticulum membrane
   enzyme: trans-lignocero-2-enoyl-CoA reductase [Saccharomyces cerevisiae], encoded by TSC13 (YDL015C); located in endoplasmic reticulum membrane
   enzyme: trans-lignocer-2-enoyl-CoA reductase [Homo sapiens], encoded by TECR (Q9NZ01); located in endoplasmic reticulum membrane, endoplasmic reticulum, cytoplasm
13. malonyl-CoA + lignoceroyl-CoA + H+ => 3-oxocerotoyl-CoA + CO2 + coenzyme A (EC 2.3.1.199; RXN-13296)
   enzyme: 3-oxo-cerotoyl-CoA synthase [Saccharomyces cerevisiae], encoded by ELO3 (YLR372W); located in endoplasmic reticulum membrane
   enzyme: 3-oxo-cerotoyl-CoA synthase [Arabidopsis thaliana], encoded by CER6 (At1g68530)
   enzyme: 3-oxocerotoyl-CoA synthase [Homo sapiens], encoded by ELOVL1 (Q502X7); located in endoplasmic reticulum, membrane
14. 3-oxocerotoyl-CoA + NADPH + H+ => (3R)-3-hydroxycerotoyl-CoA + NADP+ (EC 1.1.1.330; RXN-13301)
   enzyme: 3-oxocerotoyl-CoA reductase [Homo sapiens], encoded by HSD17B12 (Q53GQ0); located in endoplasmic reticulum membrane, endoplasmic reticulum
   enzyme: 3-oxo-cerotoyl-CoA reductase [Arabidopsis thaliana], encoded by KCR1 (At1g67730)
   enzyme: 3-oxo-cerotoyl-CoA reductase [Saccharomyces cerevisiae], encoded by IFA38 (YBR159W)
15. (3R)-3-hydroxycerotoyl-CoA => trans-cerot-2-enoyl-CoA + H2O (EC 4.2.1.134; RXN-13305)
   enzyme: 3-hydroxy-cerotoyl-CoA dehydratase [Saccharomyces cerevisiae], encoded by PHS1 (YJL097W); located in endoplasmic reticulum membrane
   enzyme: 3-hydroxy-cerotoyl-CoA dehydratase [Arabidopsis thaliana], encoded by PAS2 (At5g10480); located in endoplasmic reticulum membrane
16. trans-cerot-2-enoyl-CoA + NADPH + H+ => cerotoyl-CoA + NADP+ (EC 1.3.1.93; RXN-13309)
   enzyme: trans-cerot-2-enoyl-CoA reductase [Homo sapiens], encoded by TECR (Q9NZ01); located in endoplasmic reticulum membrane, endoplasmic reticulum, cytoplasm
   enzyme: trans-cerot-2-enoyl-CoA reductase [Saccharomyces cerevisiae], encoded by TSC13 (YDL015C); located in endoplasmic reticulum membrane
   enzyme: trans-cerot-2-enoyl-CoA reductase [Arabidopsis thaliana], encoded by CER10 (At3g55360); located in endoplasmic reticulum membrane

Genes (16): ELO3, FAE1, KCS1, ELOVL7, ELO2, ELOVL3, HSD17B12, KCR1, IFA38, PAS2, PHS1, CER10, TECR, TSC13, ELOVL1, CER6

Identifier: PWY-7036
Synonyms: cerotate biosynthesis; hexacosanoate biosynthesis; arachidate biosynthsis; lignoceroate biosynthsis; behenate biosynthesis
Pathway class: Fatty Acid Biosynthesis
Linked pathways: stearoyl-CoA -> stearate biosynthesis III (fungi); cerotoyl-CoA -> sphingolipid biosynthesis (yeast)
Expected taxonomic range: Eukaryota; Bacteria
References: PMID 16730802, 10907783, 16980694, 11341960, 16564093, 11113186, 16950653, 14581464

Summary:
General Background

Fatty acids are carboxylic acids with a long unbranched aliphatic tail. Even though fatty acids derived from natural fats and oils are usually at least 8 carbon atoms long, carboxylic acids as short as butanoate (4 carbon atoms) are considered to be fatty acids.

Fatty acids are often classified into four groups by their lengths:

Short-chain fatty acids (SCFA) are fatty acids with aliphatic tails of fewer than six carbons.

Medium-chain fatty acids (MCFA) are fatty acids with aliphatic tails of 6-12 carbons.

Long-chain fatty acids (LCFA) are fatty acids with aliphatic tails of 13-21 carbons.

Very-long-chain fatty acids (VLCFA) are fatty acids with aliphatic tails of 22 carbons or longer.

Very-long-chain fatty acids are components of eukaryotic cells and are involved in many different physiological functions in different organisms. They are abundant in some tissues, for example as constituents of myelin in the brain or of storage triacylglycerols in plant seeds, and are components of plant cuticular waxes [PMID 14581464] (see cuticular wax biosynthesis), of sphingolipids [PMID 16730802], and of the lipid barrier of the skin. They are also involved in the pathways for protein trafficking and for the synthesis of the glycosylphostphatidylinositol (GPI) lipid anchor [PMID 16980694].

About This Pathway

VLCFAs are synthesized in eukaryotes in the endoplasmic reticulum (ER) by a membrane-bound enzyme complex known as the elongase [PMID 10907783]. This complex catalyzes the sequential additions of C2 moieties from malonyl-CoA to preformed C18 acyl groups derived from the de novo fatty acid biosynthesis pathway. Each elongation cycle is composed of 4 reactions: condensation of a long-chain acyl-CoA and malonyl-CoA to form a 3-oxoacyl-CoA, reduction to a 3-hydroxyacyl-CoA, dehydration to a trans-2-enoyl-CoA, and a final reduction to yield a chain-elongated fatty acyl-CoA [PMID 16950653, 16564093].

While the reactions catalyzed by the elongase are similar to those of de novo fatty acid biosynthesis (see palmitate biosynthesis I (animals and fungi) and palmitate biosynthesis II (bacteria and plants)), there are several differences between the elongase complex and the fatty acid synthase (FAS) complex. In animals and yeast all of the functions of FAS are present in either one (mammals) or two (yeast) large multidomain subunits (see human fatty acid synthase and yeast fatty acid synthase). The elongase, on the other hand, is composed of four enzymes that catalyze independent reactions, similarly to the bacterial/plants FAS systems. In addition, the elongase always utilizes malonyl-CoA as the C2 donor unit, while FAS uses either malonyl-CoA (in yeast and animals) or malonyl-[acp] in bacteria and plants.

The elongase accepts long-chain fatty acids [usually palmitate(C16) or stearate (C18)] made by the cytosolic fatty acid synthase complex, and produces arachidate (C20), behenate (C22), lignocerate (C24), cerotate (26) or even longer acids.

The four enzymes that form the elongase complex are very-long-chain 3-oxoacyl-CoA synthase or condensing enzyme [PMID 11341960], very-long-chain 3-oxoacyl-CoA reductase, very-long-chain 3-hydroxyacyl-CoA dehydratase and very-long-chain enoyl-CoA reductase. While only one enzyme catalyzes each of the last three reactions of the cycle (respectively), the first step (the condensation of the 2 carbons from malonyl-CoA to the nascent acyl-CoA) is catalyzed by several different enzymes, each of which has a different preference for its substrates (for example, in yeast both the ELO2 and ELO3 genes encode condensing enzymes that participate in the elongase complex). These enzymes, which are also the rate-limiting step in the cycle, thus determine the length of the final acyl-CoA produced by the complex they participate in [PMID 11113186].
